Curated chemical-gene interactions, Comparative Toxicogenomics Database
Organism: Hemiculter leucisculus

The compound results in decreased expression of mRNA:
- CYP19A1A, FSHB, STAR (PMID 30172116)

The compound results in increased expression of mRNA:
- LHB (PMID 30172116)

Effects on cell and tissue processes:
- the compound results in increased negative regulation of female gonad development, in Gonads (PMID 30172116)
- the compound results in increased positive regulation of multicellular organism growth, in Body Regions (PMID 30172116)
- the compound results in decreased spermatogenesis, in Testis (PMID 30172116)
- the compound results in increased xenobiotic transport, in Muscle, Skeletal (PMID 30172116)
- [the compound results in increased xenobiotic transport] which results in increased uptake of 4-nonylphenol, in Muscle, Skeletal (PMID 30172116)
- [the compound results in increased xenobiotic transport] which results in increased uptake of 4-tert-octylphenol, in Muscle, Skeletal (PMID 30172116)
- [the compound results in increased xenobiotic transport] which results in increased uptake of bisphenol A, in Muscle, Skeletal (PMID 30172116)
- [the compound results in increased xenobiotic transport] which results in increased uptake of Estradiol, in Muscle, Skeletal (PMID 30172116)
- [the compound results in increased xenobiotic transport] which results in increased uptake of Estriol, in Muscle, Skeletal (PMID 30172116)
- [the compound results in increased xenobiotic transport] which results in increased uptake of Estrone, in Muscle, Skeletal (PMID 30172116)
- [the compound results in increased xenobiotic transport] which results in increased uptake of Ethinyl Estradiol, in Muscle, Skeletal (PMID 30172116)

Compound: Water Pollutants, Chemical (MeSH D014874)
